Network: SMPD1 deficiency in sphingolipid degradation
KEGG network element N00650, Homo sapiens
Type: Variant

[Definition]
Sphingomyelin -- SMPD1*

[Steps]
(1) The mutant SMPD1* fails to act on Sphingomyelin.

[Variants]
* 6609v1 (SMPD1*)  SMPD1 deficiency

[Metabolites]
* Sphingomyelin (C00550)

[Genes]
* SMPD1; sphingomyelin phosphodiesterase 1 (GeneID 6609)

[Network maps]
* Sphingolipid degradation (nt06014)

[Diseases]
* Sphingolipidosis (H00423)
* Niemann-Pick disease type A/B (H00137)

[References]
* Levran O et al. Niemann-Pick disease: a frequent missense mutation in the acid sphingomyelinase gene of Ashkenazi Jewish type A and B patients. Proc Natl Acad Sci U S A 88:3748-52 (1991) PMID:2023926
